trehalose degradation I (low osmolarity) (MetaCyc pathway; reactions matched in BKMS-react)

- alpha,alpha-phosphotrehalase (EC 3.2.1.93) [Escherichia coli K-12 treC; Bacillus subtilis subsp. subtilis str. 168 treA]; maltose-6'-phosphate glucosidase (EC 3.2.1.122) [Bacillus subtilis subsp. subtilis str. 168 glvA]: alpha,alpha-trehalose 6-phosphate + H2O = D-glucose + D-glucose 6-phosphate
   note: natural substrates
   ids: KEGG R00837,R06113; MetaCyc TRE6PHYDRO-RXN; SABIO-RK 1178,9171; BRENDA BR16035
- glucokinase (EC 2.7.1.2) [Saccharomyces cerevisiae S288C EMI2, GLK1; Escherichia coli K-12 glk; Bacillus subtilis subsp. subtilis str. 168 glcK]; fructokinase (EC 2.7.1.4) [Escherichia coli K-12 mak; Arabidopsis thaliana At2g31390, At1g06030, At1g06020, At3g59480, At4g10260, At1g66430, At5g51830, At1g50390; Bacillus subtilis subsp. subtilis str. 168 gmuE]; allose kinase (EC 2.7.1.55) [Escherichia coli K-12 alsK]; N-acetylglucosamine kinase (EC 2.7.1.59) [Homo sapiens NAGK; Mus musculus Nagk; Saccharomyces cerevisiae S288C NGK1; Escherichia coli K-12 nagK]; N-acylmannosamine kinase (EC 2.7.1.60) [Homo sapiens GNE, NAGK; Mus musculus Gne, Nagk; Escherichia coli K-12 nanK]; glucose-6-phosphatase (EC 3.1.3.9) [Homo sapiens G6PC1, G6PC2, G6PC3; Mus musculus G6pc1, G6pc2, G6pc3]; hexokinase (EC 2.7.1.1) [Homo sapiens HKDC1, HK1, HK2, HK3, GCK; Mus musculus Hkdc1, Hk1, Hk2, Hk3, Gck; Saccharomyces cerevisiae S288C HXK1, HXK2; Arabidopsis thaliana HXK1, HXK2, HXK3, At3g20040, At1g47840, At4g37840]: ATP + alpha-D-glucose = ADP + D-glucose 6-phosphate
   note: natural substrates
   ids: KEGG R00299; MetaCyc GLUCOKIN-RXN; SABIO-RK 6915,793,9175; BRENDA BR47759,BS452237
Gene names in square brackets are Swiss-Prot proteins with that EC number.